# T-box(Ile) regulon

Organism: Clostridium bolteae ATCC BAA-613
Source: RegPrecise 3
Regulator type: RNA regulatory element
Size: 1 genes in 1 operons
Method: comparative genomics reconstruction; positions are relative to the first gene's start codon

Regulated operons:
- ileS. Element: GAAAAAGGCATAGAT... at -303 (score 64.8). Genes: ileS (CLOBOL_06015): Isoleucyl-tRNA synthetase (EC 6.1.1.5).

Biological process: Amino acid metabolism
Effector: Ile-tRNA
Regulator family: RF00230
Regulog: T-box(Ile) - Clostridiaceae
